IRE1-TRAF2 (ERN1-TRAF2)
Signalling relations curated in SPIKE. Organism: Homo sapiens.
ACTIVATION OF MAPK8

Complex with members: ERN1, TRAF2